15 reactions in ModelSEED biochemistry, ordered through shared intermediates.

1. H+ + Glucose-1-phosphate + TTP <=> PPi + dTDPglucose
  dTTP:alpha-D-glucose-1-phosphate thymidylyltransferase, rxn01675; EC 2.7.7.24; dG'0 0.2 +/- 0.0 kcal/mol (openTECR)
2. dTDPglucose => H2O + dTDP-4-oxo-6-deoxy-D-glucose
  dTDPglucose 4,6-hydro-lyase, rxn01997; EC 4.2.1.46; dG'0 -9.4 +/- 0.8 kcal/mol (eQuilibrator)
3. dTDP-4-oxo-6-deoxy-D-glucose <=> dTDP-3-oxo-6-deoxy-alpha-D-glucose
  dTDP-4-dehydro-6-deoxy-alpha-D-glucopyranose:dTDP-3-dehydro-6-deoxy-alpha-D-glucopyranose isomerase, rxn03806; EC 5.3.2.4; dG'0 -3.0 +/- 0.5 kcal/mol (eQuilibrator)
4. 2-Oxoglutarate + dTDP-3-amino-3,6-dideoxy-alpha-D-glucopyranose <=> L-Glutamate + dTDP-3-oxo-6-deoxy-alpha-D-glucose
  dTDP-3-amino-3,6-dideoxy-alpha-D-glucopyranose:2-oxoglutarate aminotransferase, rxn23191; EC 2.6.1.89; dG'0 -6.7 +/- 0.6 kcal/mol (eQuilibrator)
5. 2-Oxoglutarate + dTDP-4-amino-4,6-dideoxy-D-glucose <=> L-Glutamate + dTDP-4-oxo-6-deoxy-D-glucose
  dTDP-4-amino-4,6-dideoxy-D-glucose:2-oxoglutarate aminotransferase, rxn01999; EC 2.6.1.33; dG'0 -0.4 +/- 0.0 kcal/mol (openTECR)
6. dTDP-4-oxo-6-deoxy-D-glucose <=> dTDP-3-dehydro-6-deoxy-alpha-D-galactopyranose
  dTDP-4-dehydro-6-deoxy-alpha-D-glucopyranose:dTDP-3-dehydro-6-deoxy-alpha-D-galactopyranose isomerase, rxn16742; EC 5.3.2.3; dG'0 -3.0 +/- 0.5 kcal/mol (eQuilibrator)
7. 2-Oxoglutarate + dTDP-3-amino-3,6-dideoxy-alpha-D-galactopyranose <=> L-Glutamate + dTDP-3-dehydro-6-deoxy-alpha-D-galactopyranose
  dTDP-3-amino-3,6-dideoxy-alpha-D-galactopyranose:2-oxoglutarate aminotransferase, rxn16665; EC 2.6.1.90; dG'0 -6.7 +/- 0.6 kcal/mol (eQuilibrator)
8. 2-Oxoglutarate + dTDP-4-amino-4,6-dideoxy-D-galactose <=> L-Glutamate + dTDP-4-oxo-6-deoxy-D-glucose
  dTDP-4-amino-4,6-dideoxy-D-galactose:2-oxoglutarate aminotransferase, rxn03066; EC 2.6.1.-, 2.6.1.33, 2.6.1.59; dG'0 -0.4 +/- 0.0 kcal/mol (openTECR)
9. NADP + dTDP-D-fucose <=> NADPH + H+ + dTDP-4-oxo-6-deoxy-D-glucose
  dTDP-4-keto-6-Deoxyglucose reductase, rxn03957; EC 1.1.1.266; dG'0 5.2 +/- 0.5 kcal/mol (eQuilibrator)
10. Acetyl-CoA + dTDP-4-amino-4,6-dideoxy-D-galactose <=> CoA + H+ + dTDP-4-acetamido-4,6-dideoxy-D-galactose
  TDPFUCACTRANS-RXN.c, rxn11409; EC 2.3.1.-, 2.3.1.210; dG'0 -4.7 +/- 0.6 kcal/mol (eQuilibrator)
11. Acetyl-CoA + dTDP-3-amino-3,6-dideoxy-alpha-D-galactopyranose <=> CoA + H+ + dTDP-3-acetamido-3,6-dideoxy-alpha-D-galactopyranose
  acetyl-CoA:dTDP-3-amino-3,6-dideoxy-alpha-D-galactopyranose 3-N-acetyltransferase, rxn16713; EC 2.3.1.197; dG'0 -4.7 +/- 0.6 kcal/mol (eQuilibrator)
12. Acetyl-CoA + dTDP-4-amino-4,6-dideoxy-D-glucose <=> CoA + H+ + dTDP-4-acetamido-4,6-dideoxy-D-glucose
  acetyl-CoA:dTDP-4-amino-4,6-dideoxy-alpha-D-glucose N-acetyltransferase, rxn40061; EC 2.3.1.209; dG'0 -1.1 +/- 0.7 kcal/mol (eQuilibrator)
13. dTDP-D-fucose <=> dTDP-D-beta-fucofuranose
  unnamed reaction, rxn44834; EC 5.4.99.59; dG'0 1.6 +/- 0.2 kcal/mol (eQuilibrator)
14. Acetyl-CoA + dTDP-3-amino-3,6-dideoxy-alpha-D-glucopyranose <=> CoA + H+ + dTDP-3-acetamido-3,6-dideoxy-alpha-D-glucopyranose
  unnamed reaction, rxn45218; dG'0 -4.7 +/- 0.6 kcal/mol (eQuilibrator)
15. dTDP-D-fucose + NAD-P-OR-NOP <=> H+ + dTDP-4-oxo-6-deoxy-D-glucose + NADH-P-OR-NOP
  unnamed reaction, rxn45914

These steps belong to the MetaCyc pathway superpathway of dTDP-glucose-derived O-antigen building blocks biosynthesis.
Classes: dTDP-sugar Biosynthesis; Sugar Nucleotide Biosynthesis; Sugar Biosynthesis; Carbohydrate Biosynthesis
Contains: dTDP-3-acetamido-α-D-fucose biosynthesis; dTDP-3-acetamido-3,6-dideoxy-α-D-glucose biosynthesis; dTDP-D-β-fucofuranose biosynthesis; dTDP-L-rhamnose biosynthesis; dTDP-N-acetylthomosamine biosynthesis; dTDP-N-acetylviosamine biosynthesis